Oxoglutarate dehydrogenase family
Organism: Homo sapiens
Source: HGNC, mainclass

Members (3):
DHTKD1, OGDH, OGDHL